Possible Mus musculus genes, matched automatically to the figure's text: ci, Smo, smc

Caption: The highly conserved HH signaling pathway. Shown here is a scheme of the HH pathway. (Left panel), in the absence of HH, PTC inhibits SMO. Ci/GLI is processed into a truncated repressor form that enters the nucleus to block target gene expression. (Right panel), the presence of HH relieves the inhibition of PTC on SMO, leading to dimmerization and cell surface accumulation of SMO. Upon Hh stimulation, full-length Ci is activated to turn on target gene expression.
Paper: Mechanisms of Smoothened Regulation in Hedgehog Signaling. Jie Zhang, et al. Cells. 2021 Aug;10(8):2138. PMC8391454, F1
Pathway figure: Smoothened Regulation in Hedgehog Signaling
